Organism: Mus musculus
Source: miRTarBase
Content: experimentally tested microRNA to target interactions; genes are those of the organism named

Weak evidence from HITS-CLIP聽, PMID 24038734 (1):
- Pxdn (peroxidasin)

microRNA: hsa-miR-6513-5p
